Pathway figure: Proposed apoptotic pathway for the anticancer compound, SYA013
Paper: A Mechanistic Investigation on the Anticancer Properties of SYA013, a Homopiperazine Analogue of Haloperidol with Activity against Triple Negative Breast Cancer Cells. Gladys M. Asong, et al. ACS Omega. 2020 Dec 29;5(51):32907-32918. PMC7774091, F8
Candidate Homo sapiens genes, from OCR of the figure and alias matching: BCL2, MCL1, BAX, PAF1
